MNXR150699: pyrimidine monooxygenase

Reaction: NADH + FMNH2 + thymine + O2 = FMN + H(+) + (Z)-2-methylureidoacrylate + NAD(+) + H2O
Mass and charge balanced.
Compounds:
- NADH (MNXM10; chebi:57945), C21H27N7O14P2, charge -2, SMILES NC(=O)C1=CN([C@@H]2O[C@H](COP(=O)([O-])OP(=O)([O-])OC[C@H]3O[C@@H](N4C=NC5=C4N=CN=C5N)[C@H](O)[C@@H]3O)[C@@H](O)[C@H]2O)C=CC1
- FMNH2 (MNXM1107623; chebi:57618), C17H21N4O9P, charge -2, SMILES CC1=C(C)C=C2C(=C1)NC1=C(NC(=O)NC1=O)N2C[C@H](O)[C@H](O)[C@H](O)COP(=O)([O-])[O-]
- thymine (MNXM1369302; chebi:17821), C5H6N2O2, charge 0, SMILES CC1=CNC(=O)NC1=O
- O2 (MNXM735438; chebi:15379), O2, charge 0, SMILES O=O
- FMN (MNXM1364148; chebi:58210), C17H18N4O9P, charge -3, SMILES CC1=C(C)C=C2C(=C1)N=C1C(=O)[N-]C(=O)N=C1N2C[C@H](O)[C@H](O)[C@H](O)COP(=O)([O-])[O-]
- H(+) (MNXM1; mnx:PROTON), H, charge 1, SMILES [H+]
- (Z)-2-methylureidoacrylate (MNXM747354; chebi:143783), C5H7N2O3, charge -1, SMILES C/C(=C/NC(N)=O)C(=O)[O-]
- NAD(+) (MNXM8; chebi:57540), C21H26N7O14P2, charge -1, SMILES NC(=O)C1=CC=C[N+]([C@@H]2O[C@H](COP(=O)([O-])OP(=O)([O-])OC[C@H]3O[C@@H](N4C=NC5=C4N=CN=C5N)[C@H](O)[C@@H]3O)[C@@H](O)[C@H]2O)=C1
- H2O (WATER; mnx:WATER), H2O, charge 0, SMILES [H]O[H]
EC numbers: 1.14.99.46 (pyrimidine monooxygenase)

The same reaction in each source database:
- MetaCyc RXN-12886: thymine + dioxygen + FMNH2 + NADH => (Z)-2-methylureidoacrylate + H2O + FMN + NAD+ + H+
- Rhea 31599: thymine + FMNH2 + NADH + O2 = (Z)-2-methylureidoacrylate + FMN + NAD(+) + H2O + H(+)
